Reactions with no subsystem in Buchnera aphidicola
Subsystem of MacDonald2011_GeneticMetabolicDeterminants_BuchnereAphidicola (BioModels MODEL1012300000), a genome-scale metabolic model of Buchnera aphidicola. It holds 200 reactions.

1. glucose 6-phosphate dehydrogenase (G6PDH2r), EC 1.1.1.363, 1.1.1.49
   g6p + nadp <-> 6pgl + h + nadph  (_c_)

2. 6-phosphogluconolactonase (PGL), EC 3.1.1.31
   6pgl + h2o -> 6pgc + h  (_c_)

3. phosphogluconate dehydrogenase (GND), EC 1.1.1.351, 1.1.1.44
   6pgc + nadp -> co2 + nadph + ru5p-D  (_c_)

4. ribulose 5-phosphate 3-epimerase (RPE), EC 5.1.3.1
   ru5p-D <-> xu5p-D  (_c_)

5. transketolase (TKT1), EC 2.2.1.1
   r5p + xu5p-D <-> g3p + s7p  (_c_)

6. glyceraldehyde-3-phosphate dehydrogenase (GAPD), EC 1.2.1.12, 1.2.1.59
   g3p + nad + pi <-> 13dpg + h + nadh  (_c_)

7. phosphoglycerate kinase (PGK), EC 2.7.2.3
   13dpg + adp <-> 3pg + atp  (_c_)

8. phosphoglycerate mutase (PGM), EC 5.4.2.1, 5.4.2.11, 5.4.2.12
   3pg <-> 2pg  (_c_)

9. enolase (ENO), EC 4.2.1.11
   2pg -> h2o + pep  (_c_)

10. 3-deoxy-D-arabino-heptulosonate 7-phosphate synthetase (DDPA), EC 2.5.1.54
   e4p + h2o + pep -> 2dda7p + pi  (_c_)

11. 3-dehydroquinate synthase (DHQS), EC 4.2.3.4
   2dda7p -> 3dhq + pi  (_c_)

12. 3-dehydroquinate dehydratase (DHQD)
   3dhq <-> 3dhsk + h2o  (_c_)

13. shikimate dehydrogenase (SHK3Dr), EC 1.1.1.25, 1.1.1.282
   3dhsk + h + nadph <-> nadp + skm  (_c_)

14. shikimate kinase (SHKK), EC 2.7.1.71
   atp + skm -> adp + h + skm5p  (_c_)

15. 3-phosphoshikimate 1-carboxyvinyltransferase (PSCVT), EC 2.5.1.19
   pep + skm5p <-> 3psme + pi  (_c_)

16. chorismate synthase (CHORS), EC 4.2.3.5
   3psme -> chor + pi  (_c_)

17. chorismate mutase (CHORM), EC 5.4.99.5
   chor -> pphn  (_c_)

18. prephenate dehydratase (PPNDH), EC 4.2.1.51, 4.2.1.91
   h + pphn -> co2 + h2o + phpyr  (_c_)

19. anthranilate synthase (ANS), EC 4.1.3.27
   chor + gln-L -> anth + glu-L + h + pyr  (_c_)

20. anthranilate phosphoribosyltransferase (ANPRT), EC 2.4.2.18
   anth + prpp -> ppi + pran  (_c_)

21. phosphoribosylanthranilate isomerase (irreversible) (PRAIi), EC 5.3.1.24
   pran -> 2cpr5p  (_c_)

22. indole-3-glycerol-phosphate synthase (IGPS), EC 4.1.1.48
   2cpr5p + h -> 3ig3p + co2 + h2o  (_c_)

23. tryptophan synthase (indoleglycerol phosphate) (TRPS1), EC 4.2.1.20
   3ig3p + ser-L -> g3p + h2o + trp-L  (_c_)

24. triose-phosphate isomerase (TPI), EC 5.3.1.1
   dhap <-> g3p  (_c_)

25. transketolase (TKT2), EC 2.2.1.1
   e4p + xu5p-D <-> f6p + g3p  (_c_)

26. glucose-6-phosphate isomerase (PGI), EC 5.3.1.9
   g6p <-> f6p  (_c_)

27. transaldolase (TALA), EC 2.2.1.2
   g3p + s7p <-> e4p + f6p  (_c_)

28. phosphofructokinase (PFK), EC 2.7.1.11
   atp + f6p -> adp + fdp + h  (_c_)

29. fructose-bisphosphate aldolase (FBA), EC 4.1.2.13
   fdp <-> dhap + g3p  (_c_)

30. 1-deoxy-D-xylulose 5-phosphate synthase (DXPS), EC 2.2.1.7
   g3p + h + pyr -> co2 + dxyl5p  (_c_)

31. 1-deoxy-D-xylulose reductoisomerase (DXPRIi), EC 1.1.1.267
   dxyl5p + h + nadph -> 2me4p + nadp  (_c_)

32. 2-C-methyl-D-erythritol 4-phosphate cytidylyltransferase (MEPCT), EC 2.7.7.60
   2me4p + ctp + h -> 4c2me + ppi  (_c_)

33. 4-(cytidine 5'-diphospho)-2-C-methyl-D-erythritol kinase (CDPMEK), EC 2.7.1.148
   4c2me + atp -> 2p4c2me + adp + h  (_c_)

34. "2-C-methyl-D-erythritol 2,4-cyclodiphosphate synthase" (MECDPS), EC 4.6.1.12
   2p4c2me -> 2mecdp + cmp  (_c_)

35. "2C-methyl-D-erythritol 2,4 cyclodiphosphate dehydratase" (MECDPDH)
   2mecdp + h -> h2mb4p + h2o  (_c_)

36. 1-hydroxy-2-methyl-2-(E)-butenyl 4-diphosphate reductase (ipdp) (IPDPS), EC 1.17.1.2
   h + h2mb4p + nadh -> h2o + ipdp + nad  (_c_)

37. Undecaprenyl diphosphate synthase (UDCPDPS), EC 2.5.1, 2.5.1.31, 2.5.1.
   frdp + 8 ipdp -> 8 ppi + udcpdp  (_c_)

38. undecaprenyl-diphosphatase (UDCPDP)
   h2o + udcpdp -> h + pi + udcpp  (_c_)

39. "phospho-N-acetylmuramoyl-pentapeptide-transferase (meso-2,6-diaminopimelate)" (PAPPT3), EC 2.7.8.13
   udcpp + ugmda -> uagmda + ump  (_c_)

40. UDP-N-acetylglucosamine-N-acetylmuramyl-(pentapeptide)pyrophosphoryl-undecaprenol N-acetylglucosamine transferase (UAGPT3), EC 2.4.1.227
   uacgam + uagmda -> h + uaagmda + udp  (_c_)

41. UMP kinase (UMPK), EC 2.7.4.14, 2.7.4.22, 2.7.4.4
   atp + ump <-> adp + udp  (_c_)

42. geranyltranstransferase (GRTT), EC 2.5.1.10
   grdp + ipdp -> frdp + ppi  (_c_)

43. Heme O synthase (HEMEOS), EC 2.5.1.-
   frdp + h2o + pheme -> hemeO + ppi  (_c_)

44. dimethylallyltranstransferase (DMATT), EC 2.5.1.1
   dmpp + ipdp -> grdp + ppi  (_c_)

45. 1-hydroxy-2-methyl-2-(E)-butenyl 4-diphosphate reductase (dmpp) (DMPPS), EC 1.17.1.2
   h + h2mb4p + nadh -> dmpp + h2o + nad  (_c_)

46. glutamine-fructose-6-phosphate transaminase (GF6PTA), EC 2.6.1.16
   f6p + gln-L -> gam6p + glu-L  (_c_)

47. phosphoglucosamine mutase (PGAMT), EC 5.4.2.10
   gam1p <-> gam6p  (_c_)

48. acetylornithine transaminase (ACOTA), EC 2.6.1.11
   acg5sa + glu-L <-> acorn + akg  (_c_)

49. acetylornithine deacetylase (ACODA), EC 3.5.1.14, 3.5.1.16
   acorn + h2o -> ac + orn  (_c_)

50. acetate kinase (ACKr), EC 2.7.2.1, 2.7.2.15
   ac + atp <-> actp + adp  (_c_)

51. phosphotransacetylase (PTAr), EC 2.3.1.8
   accoa + pi <-> actp + coa  (_c_)

52. ornithine carbamoyltransferase (OCBT), EC 2.1.3.3
   cbp + orn <-> citr-L + h + pi  (_c_)

53. argininosuccinate synthase (ARGSS), EC 6.3.4.5
   asp-L + atp + citr-L -> amp + argsuc + h + ppi  (_c_)

54. argininosuccinate lyase (ARGSL), EC 4.3.2.1
   argsuc <-> arg-L + fum  (_c_)

55. adenylosuccinate lyase (ADSL2r), EC 4.3.2.2
   25aics <-> aicar + fum  (_c_)

56. phosphoribosylaminoimidazolecarboxamide formyltransferase (AICART), EC 2.1.2.3
   10fthf + aicar <-> fprica + thf  (_c_)

57. IMP cyclohydrolase (IMPC), EC 2.1.2.3, 3.5.4.10
   fprica <-> h2o + imp  (_c_)

58. adenylosuccinate synthase (ADSS), EC 6.3.4.4
   asp-L + gtp + imp -> dcamp + gdp + 2 h + pi  (_c_)

59. adenylsuccinate lyase (ADSL1r), EC 4.3.2.2
   dcamp <-> amp + fum  (_c_)

60. "glycine hydroxymethyltransferase, reversible" (GHMT2r), EC 2.1.2.1
   ser-L + thf <-> gly + h2o + mlthf  (_c_)

61. glutathione synthetase (GTHS), EC 6.3.2.3
   atp + glucys + gly -> adp + gthrd + h + pi  (_c_)

62. methylenetetrahydrofolate dehydrogenase (NADP) (MTHFD), EC 1.5.1.5
   mlthf + nadp <-> methf + nadph  (_c_)

63. methenyltetrahydrofolate cyclohydrolase (MTHFC), EC 1.5.1.15, 3.5.4.9
   h2o + methf <-> 10fthf + h  (_c_)

64. "5,10-methylenetetrahydrofolate reductase (NADH)" (MTHFR2), EC 1.5.1.20
   2 h + mlthf + nadh -> 5mthf + nad  (_c_)

65. methionine synthase (METS), EC 2.1.1.13
   5mthf + hcys-L -> h + met-L + thf  (_c_)

66. methionine adenosyltransferase (METAT), EC 2.5.1.6
   atp + h2o + met-L -> amet + pi + ppi  (_c_)

67. uroporphyrinogen methyltransferase (UPP3MT), EC 2.1.1.107
   2 amet + uppg3 -> 2 ahcys + dscl + h  (_c_)

68. S-adenosylhomocysteine nucleosidase (AHCYSNS), EC 3.2.2.9
   ahcys + h2o -> ade + rhcys  (_c_)

69. purine-nucleoside phosphorylase (Adenosine) (PUNP1), EC 2.4.2.1
   adn + pi <-> ade + r1p  (_c_)

70. purine-nucleoside phosphorylase (Deoxyadenosine) (PUNP2), EC 2.4.2.1
   dad-2 + pi <-> 2dr1p + ade  (_c_)

71. purine-nucleoside phosphorylase (Deoxyguanosine) (PUNP4), EC 2.4.2.1, 2.4.2.4
   dgsn + pi <-> 2dr1p + gua  (_c_)

72. purine-nucleoside phosphorylase (Deoxyinosine) (PUNP6), EC 2.4.2.1, 2.4.2.4
   din + pi <-> 2dr1p + hxan  (_c_)

73. purine-nucleoside phosphorylase (Inosine) (PUNP5), EC 2.4.2.1, 2.4.2.15
   ins + pi <-> hxan + r1p  (_c_)

74. hypoxanthine phosphoribosyltransferase (Hypoxanthine) (HXPRT), EC 2.4.2.8
   hxan + prpp -> imp + ppi  (_c_)

75. purine-nucleoside phosphorylase (Guanosine) (PUNP3), EC 2.4.2.1, 2.4.2.15
   gsn + pi <-> gua + r1p  (_c_)

76. guanine phosphoribosyltransferase (GUAPRT), EC 2.4.2.22, 2.4.2.7, 2.4.2.8
   gua + prpp -> gmp + ppi  (_c_)

77. GMP reductase (GMPR), EC 1.7.1.7
   gmp + 2 h + nadph -> imp + nadp + nh4  (_c_)

78. guanylate kinase (GMP:ATP) (GK1), EC 2.7.4.8
   atp + gmp <-> adp + gdp  (_c_)

79. phosphopentomutase (PPM), EC 5.4.2, 5.4.2.2, 5.4.2.7
   r1p -> r5p  (_c_)

80. ribose-5-phosphate isomerase (RPI), EC 5.3.1.6
   ru5p-D <-> r5p  (_c_)

81. phosphoribosylpyrophosphate synthetase (PRPPS), EC 2.7.6.1
   atp + r5p -> amp + h + prpp  (_c_)

82. nicotinic acid mononucleotide pyrophosphorylase (NAMNPP), EC 6.3.4.21
   atp + h2o + nac + prpp -> adp + nicrnt + pi + ppi  (_c_)

83. nicotinate-nucleotide adenylyltransferase (NNATr), EC 2.7.7.1, 2.7.7.18
   atp + h + nicrnt <-> dnad + ppi  (_c_)

84. NAD synthase (nh3) (NADS1), EC 6.3.1.5, 6.3.5.1
   atp + dnad + nh4 -> amp + h + nad + ppi  (_c_)

85. ATP phosphoribosyltransferase (ATPPRT), EC 2.4.2.17
   atp + prpp -> ppi + prbatp  (_c_)

86. phosphoribosyl-ATP pyrophosphatase (PRATPP), EC 3.6.1.31
   h2o + prbatp -> h + ppi + prbamp  (_c_)

87. phosphoribosyl-AMP cyclohydrolase (PRAMPC), EC 3.5.4.19
   h2o + prbamp -> prfp  (_c_)

88. 1-(5-phosphoribosyl)-5-[(5-phosphoribosylamino)methylideneamino)imidazole-4-carboxamide isomerase (PRMICI), EC 5.3.1.16
   prfp <-> prlp  (_c_)

89. Imidazole-glycerol-3-phosphate synthase (IG3PS), EC 2.4.2.-, 4.1.3.-, 4.3.2.
   gln-L + prlp -> aicar + eig3p + glu-L + h  (_c_)

90. imidazoleglycerol-phosphate dehydratase (IGPDH), EC 4.2.1.19
   eig3p -> h2o + imacp  (_c_)

91. histidinol-phosphate transaminase (HSTPT), EC 2.6.1.9
   glu-L + imacp -> akg + hisp  (_c_)

92. 2-Oxogluterate dehydrogenase (TEST_AKGDH)
   akg + coa + nad -> co2 + nadh + succoa  (_c_)

93. tetrahydrodipicolinate succinylase (THDPS), EC 2.3.1.117
   h2o + succoa + thdp -> coa + sl2a6o  (_c_)

94. succinyldiaminopimelate transaminase (SDPTA), EC 2.6.1.17
   glu-L + sl2a6o <-> akg + sl26da  (_c_)

95. succinyl-diaminopimelate desuccinylase (SDPDS), EC 3.5.1.18
   h2o + sl26da -> 26dap-LL + succ  (_c_)

96. diaminopimelate epimerase (DAPE), EC 5.1.1.7
   26dap-LL <-> 26dap-M  (_c_)

97. diaminopimelate decarboxylase (DAPDC), EC 4.1.1.20
   26dap-M + h -> co2 + lys-L  (_c_)

98. "UDP-N-acetylmuramoyl-L-alanyl-D-glutamyl-meso-2,6-diaminopimelate synthetase" (UAAGDS), EC 6.3.2.13
   26dap-M + atp + uamag -> adp + h + pi + ugmd  (_c_)

99. "UDP-N-acetylmuramoyl-L-alanyl-D-glutamyl-meso-2,6-diaminopimeloyl-D-alanyl-D-alanine synthetase" (UGMDDS), EC 6.3.2.10
   alaala + atp + ugmd -> adp + h + pi + ugmda  (_c_)

100. histidinol-phosphatase (HISTP), EC 3.1.3.15
   h2o + hisp -> histd + pi  (_c_)

101. histidinol dehydrogenase (HISTD), EC 1.1.1.23
   h2o + histd + 2 nad -> 3 h + his-L + 2 nadh  (_c_)

102. N-acetylglutamate synthase (ACGS), EC 2.3.1.1
   accoa + glu-L -> acglu + coa + h  (_c_)

103. acetylglutamate kinase (ACGK), EC 2.7.2.8
   acglu + atp -> acg5p + adp  (_c_)

104. N-acetyl-g-glutamyl-phosphate reductase (AGPR), EC 1.2.1.38
   acg5p + h + nadph <-> acg5sa + nadp + pi  (_c_)

105. glutamate racemase (GLUR), EC 5.1.1.3
   glu-D <-> glu-L  (_c_)

106. gamma-glutamylcysteine synthetase (GLUCYS), EC 6.3.2.2
   atp + cys-L + glu-L -> adp + glucys + h + pi  (_c_)

107. dihydrofolate synthase (DHFS), EC 6.3.2.12, 6.3.2.17
   atp + dhpt + glu-L -> adp + dhf + h + pi  (_c_)

108. dihydrofolate reductase (DHFR), EC 1.5.1.3
   dhf + h + nadph <-> nadp + thf  (_c_)

109. orotate phosphoribosyltransferase (ORPT), EC 2.4.2.10
   orot + prpp <-> orot5p + ppi  (_c_)

110. orotidine-5'-phosphate decarboxylase (OMPDC), EC 4.1.1.23
   h + orot5p -> co2 + ump  (_c_)

111. sirohydrochlorin dehydrogenase (NAD) (SHCHD2), EC 1.3.1.76
   dscl + nad -> h + nadh + scl  (_c_)

112. sirohydrochlorin ferrochetalase (SHCHF), EC 4.99.1.4
   fe2 + scl -> 3 h + sheme  (_c_)

113. Adenosylmethionine decarboxylase (ADMDCr)
   amet + h <-> ametam + co2  (_c_)

114. spermidine synthase (SPMS), EC 2.5.1.16
   ametam + ptrc -> 5mta + h + spmd  (_c_)

115. methylthioadenosine nucleosidase (MTAN), EC 3.2.2.16, 3.2.2.9
   5mta + h2o -> 5mtr + ade  (_c_)

116. adenosylmethionine-8-amino-7-oxononanoate transaminase (AMAOTr), EC 2.6.1.62
   8aonn + amet <-> amob + dann  (_c_)

117. dethiobiotin synthase (DBTS), EC 6.3.3.3
   atp + co2 + dann -> adp + dtbt + 3 h + pi  (_c_)

118. biotin synthase (ala-L producing) (BTS2)
   cys-L + dtbt <-> ala-L + btn + 2 h  (_c_)

119. UDP-N-acetylmuramoyl-L-alanine synthetase (UAMAS), EC 6.3.2.8
   ala-L + atp + uamr -> adp + h + pi + uama  (_c_)

120. UDP-N-acetylmuramoyl-L-alanyl-D-glutamate synthetase (UAMAGS), EC 6.3.2.9
   atp + glu-D + uama -> adp + h + pi + uamag  (_c_)

121. 3-methyl-2-oxobutanoate hydroxymethyltransferase (MOHMT), EC 2.1.2.11
   3mob + h2o + mlthf -> 2dhp + thf  (_c_)

122. 2-dehydropantoate 2-reductase (DPR), EC 1.1.1.169
   2dhp + h + nadph -> nadp + pant-R  (_c_)

123. pantothenate synthase (PANTS), EC 6.3.2.1
   ala-B + atp + pant-R -> amp + h + pnto-R + ppi  (_c_)

124. thymidylate synthase (TMDS), EC 2.1.1.45
   dump + mlthf -> dhf + dtmp  (_c_)

125. dTMP kinase (DTMPK), EC 2.7.4.12, 2.7.4.13, 2.7.4.9
   atp + dtmp <-> adp + dtdp  (_c_)

126. nucleoside-diphosphate kinase (ATP:dTDP) (NDPK4), EC 2.7.4.6
   atp + dtdp <-> adp + dttp  (_c_)

127. mannitol-1-phosphate 5-dehydrogenase (M1PD), EC 1.1.1.17
   mnl1p + nad <-> f6p + h + nadh  (_c_)

128. acetolactate synthase (ACLS), EC 2.2.1.6
   h + 2 pyr -> alac-S + co2  (_c_)

129. "ketol-acid reductoisomerase (2,3-dihydroxy-3-methylbutanoate)" (KARA1), EC 1.1.1.383, 1.1.1.86
   alac-S + h + nadph <-> 23dhmb + nadp  (_c_)

130. "dihydroxy-acid dehydratase (2,3-dihydroxy-3-methylbutanoate)" (DHAD1), EC 4.2.1.9
   23dhmb -> 3mob + h2o  (_c_)

131. 2-isopropylmalate synthase (IPPS), EC 2.3.3.13
   3mob + accoa + h2o -> 3c3hmp + coa + h  (_c_)

132. 2-isopropylmalate hydratase (IPPMIb), EC 4.2.1.33
   3c3hmp <-> 2ippm + h2o  (_c_)

133. 3-isopropylmalate dehydratase (IPPMIa), EC 4.2.1.33
   2ippm + h2o <-> 3c2hmp  (_c_)

134. 3-isopropylmalate dehydrogenase (IPMD), EC 1.1.1.85
   3c2hmp + nad -> 3c4mop + h + nadh  (_c_)

135. 2-Oxo-4-methyl-3-carboxypentanoate decarboxylation (OMCDC), EC 1.1.1.85
   3c4mop + h -> 4mop + co2  (_c_)

136. 2-aceto-2-hydroxybutanoate synthase (ACHBS), EC 2.2.1.6
   2obut + h + pyr -> 2ahbut + co2  (_c_)

137. ketol-acid reductoisomerase (2-Acetolactate) (KARA2), EC 1.1.1.86
   2ahbut + h + nadph <-> 23dhmp + nadp  (_c_)

138. "Dihydroxy-acid dehydratase (2,3-dihydroxy-3-methylpentanoate)" (DHAD2), EC 4.2.1.9
   23dhmp -> 3mop + h2o  (_c_)

139. dihydrodipicolinate synthase (DHDPS)
   aspsa + pyr -> 23dhdp + h + 2 h2o  (_c_)

140. dihydrodipicolinate reductase (NADPH) (DHDPRy), EC 1.3.1.26
   23dhdp + h + nadph -> nadp + thdp  (_c_)

141. pyruvate dehydrogenase (PDH), EC 1.2.1, 1.2.1.51, 1.2.4.1
   coa + nad + pyr -> accoa + co2 + nadh  (_c_)

142. glucosamine-1-phosphate N-acetyltransferase (G1PACT), EC 2.3.1.157, 2.3.1.4
   accoa + gam1p -> acgam1p + coa + h  (_c_)

143. UDP-N-acetylglucosamine diphosphorylase (UAGDP), EC 2.7.7.23
   acgam1p + h + utp -> ppi + uacgam  (_c_)

144. UDP-N-acetylglucosamine 1-carboxyvinyltransferase (UAGCVT), EC 2.5.1.7
   pep + uacgam -> pi + uaccg  (_c_)

145. UDP-N-acetylenolpyruvoylglucosamine reductase (UAPGR), EC 1.3.1.98
   h + nadph + uaccg -> nadp + uamr  (_c_)

146. serine O-acetyltransferase (SERAT), EC 2.3.1.30
   accoa + ser-L <-> acser + coa  (_c_)

147. cysteine synthase (CYSS), EC 2.5.1.47, 2.5.1.65
   acser + h2s -> ac + cys-L + h  (_c_)

148. pyruvate kinase (PYK), EC 2.7.1.40
   adp + h + pep -> atp + pyr  (_c_)

149. sedoheptulose 7-phosphate isomerase (S7PI), EC 5.3.1.28
   s7p -> gmhep7p  (_c_)

150. D-glycero-D-manno-heptose 7-phosphate kinase (GMHEPK)
   atp + gmhep7p -> adp + gmhep17bp + h  (_c_)

151. "3,4-Dihydroxy-2-butanone-4-phosphate synthase" (DB4PS), EC 4.1.99.12
   ru5p-D -> db4p + for + h  (_c_)

152. riboflavin synthase (RBFSa), EC 2.5.1.78, 2.5.1.9
   4r5au + db4p -> dmlz + 2 h2o + pi  (_c_)

153. riboflavin synthase (RBFSb), EC 2.5.1.9
   2 dmlz -> 4r5au + ribflv  (_c_)

154. riboflavin kinase (RBFK), EC 2.7.1.26
   atp + ribflv -> adp + fmn + h  (_c_)

155. FMN reductase (FMNRED)
   fmn + nadph <-> fmnh2 + nadp  (_c_)

156. FMN adenylyltransferase (FMNAT), EC 2.7.7.2
   atp + fmn + h -> fad + ppi  (_c_)

157. pantetheine-phosphate adenylyltransferase (PTPATi), EC 2.7.7.3
   atp + h + pan4p -> dpcoa + ppi  (_c_)

158. dephospho-CoA kinase (DPCOAK), EC 2.7.1.24
   atp + dpcoa -> adp + coa + h  (_c_)

159. nucleoside-diphosphate kinase (ATP:CDP) (NDPK3), EC 2.7.4.6
   atp + cdp <-> adp + ctp  (_c_)

160. acyl-carrier protein synthase (ACPS1), EC 2.7.8.7
   apoACP + coa -> ACP + h + pap  (_c_)

161. 3',5'-bisphosphate nucleotidase (BPNT), EC 3.1.3.7, 3.1.3.97
   h2o + pap -> amp + pi  (_c_)

162. thiamine-phosphate kinase (TMPK), EC 2.7.4.16
   atp + thmmp -> adp + thmpp  (_c_)

163. HCO3 equilibration reaction (HCO3E), EC 4.2.1.1
   co2 + h2o <-> h + hco3  (_c_)

164. carbamoyl-phosphate synthase (glutamine-hydrolysing) (CBPS), EC 6.3.5.5
   2 atp + gln-L + h2o + hco3 -> 2 adp + cbp + glu-L + 2 h + pi  (_c_)

165. aspartate carbamoyltransferase (ASPCT), EC 2.1.3.2
   asp-L + cbp -> cbasp + h + pi  (_c_)

166. dihydroorotase (DHORTS), EC 3.5.2.3
   cbasp + h <-> dhor-S + h2o  (_c_)

167. dihydoorotic acid dehydrogenase (quinone8) (DHORD2)
   dhor-S + q8 -> orot + q8h2  (_c_)

168. NAD kinase (NADK), EC 2.7.1.23
   atp + nad -> adp + h + nadp  (_c_)

169. aspartate kinase (ASPK), EC 2.7.2.4
   asp-L + atp <-> 4pasp + adp  (_c_)

170. aspartate-semialdehyde dehydrogenase (ASAD), EC 1.2.1.11
   4pasp + h + nadph <-> aspsa + nadp + pi  (_c_)

171. homoserine dehydrogenase (NADPH) (HSDy), EC 1.1.1.3
   aspsa + h + nadph <-> hom-L + nadp  (_c_)

172. homoserine kinase (HSK), EC 2.7.1.39
   atp + hom-L -> adp + h + phom  (_c_)

173. threonine synthase (THRS), EC 4.2.3.1
   h2o + phom -> pi + thr-L  (_c_)

174. GTP cyclohydrolase II (25drapp) (GTPCII2), EC 3.5.4.25
   gtp + 3 h2o -> 25drapp + for + 2 h + ppi  (_c_)

175. diaminohydroxyphosphoribosylaminopryrimidine deaminase (25drapp) (DHPPDA2), EC 3.5.4.26
   25drapp + h + h2o -> 5apru + nh4  (_c_)

176. 5-amino-6-(5-phosphoribosylamino)uracil reductase (APRAUR), EC 1.1.1.193
   5apru + h + nadph -> 5aprbu + nadp  (_c_)

177. pyrimidine phosphatase (PMDPHT), EC 3.1.3.-, 3.1.3.104
   5aprbu + h2o -> 4r5au + pi  (_c_)

178. Sulfate adenyltransferase (SADT2), EC 2.7.7.4
   atp + gtp + h2o + so4 -> aps + gdp + pi + ppi  (_c_)

179. adenylyl-sulfate kinase (ADSK), EC 2.7.1.25
   aps + atp -> adp + h + paps  (_c_)

180. phosphoadenylyl-sulfate reductase (thioredoxin) (PAPSR), EC 1.8.4.8
   paps + trdrd -> 2 h + pap + so3 + trdox  (_c_)

181. sulfite reductase (NADPH2) (SULR), EC 1.8.1.2
   5 h + 3 nadph + so3 <-> 3 h2o + h2s + 3 nadp  (_c_)

182. thioredoxin reductase (NADPH) (TRDR), EC 1.6.4.5, 1.8.1.9
   h + nadph + trdox -> nadp + trdrd  (_c_)

183. ribonucleoside-diphosphate reductase (CDP) (RNDR3), EC 1.17.4.1
   cdp + trdrd -> dcdp + h2o + trdox  (_c_)

184. nucleoside-diphosphate kinase (ATP:dCDP) (NDPK7), EC 2.7.4.6
   atp + dcdp <-> adp + dctp  (_c_)

185. dCTP deaminase (DCTPD), EC 3.5.4.13
   dctp + h + h2o -> dutp + nh4  (_c_)

186. nucleoside-diphosphate kinase (ATP:dUDP) (NDPK6), EC 2.7.4.6
   atp + dudp <-> adp + dutp  (_c_)

187. dUTP diphosphatase (DUTPDP), EC 3.6.1.-, 3.6.1.23, 3.6.1.9
   dutp + h2o -> dump + h + ppi  (_c_)

188. ribonucleoside-diphosphate reductase (GDP) (RNDR2), EC 1.17.4.1
   gdp + trdrd -> dgdp + h2o + trdox  (_c_)

189. nucleoside-diphosphate kinase (ATP:dGDP) (NDPK5), EC 2.7.4.6
   atp + dgdp <-> adp + dgtp  (_c_)

190. ribonucleoside-diphosphate reductase (ADP) (RNDR1), EC 1.17.4.1
   adp + trdrd -> dadp + h2o + trdox  (_c_)

191. nucleoside-diphosphate kinase (ATP:dADP) (NDPK8), EC 2.7.4.6
   atp + dadp <-> adp + datp  (_c_)

192. ribonucleoside-diphosphate reductase (UDP) (RNDR4), EC 1.17.4.1
   trdrd + udp -> dudp + h2o + trdox  (_c_)

193. inorganic diphosphatase (PPA), EC 3.6.1.1
   h2o + ppi -> h + 2 pi  (_c_)

194. adenylate kinase (ADK1), EC 2.7.4.3
   amp + atp <-> 2 adp  (_c_)

195. nucleoside-diphosphate kinase (ATP:UDP) (NDPK2), EC 2.7.4.6
   atp + udp <-> adp + utp  (_c_)

196. CTP synthase (glutamine) (CTPS2), EC 6.3.4.2
   atp + gln-L + h2o + utp -> adp + ctp + glu-L + 2 h + pi  (_c_)

197. nucleoside-diphosphate kinase (ATP:GDP) (NDPK1), EC 2.7.4.6
   atp + gdp <-> adp + gtp  (_c_)

198. D-glycero-D-manno-hepose 1-phosphate adenyltransferase (GMHEPAT), EC 2.7.7.70
   atp + gmhep1p + h -> adphep-D,D + ppi  (_c_)

199. Cardiolipin Synthase (E.coli) (CLPNS_EC)
   2 pg_EC <-> clpn_EC + glyc  (_c_)

200. NADP dummy (NADP_dummy)
   nadph <-> nadp  (_c_)